# T-box(Gly) regulon

Organism: Lactobacillus sakei subsp. sakei 23K
Source: RegPrecise 3
Regulator type: RNA regulatory element
Size: 2 genes in 1 operons
Method: comparative genomics reconstruction; positions are relative to the first gene's start codon

Regulated operons:
- glyQ-glyS. Element: AATAGACGTTGAAGA... at -222 (score 52.7). Genes: glyQ (LSA0880): Glycyl-tRNA synthetase alpha chain (EC 6.1.1.14); glyS (LSA0881): Glycyl-tRNA synthetase beta chain (EC 6.1.1.14).

Biological process: Amino acid metabolism
Effector: Gly-tRNA
Regulator family: RF00230
Regulog: T-box(Gly) - Lactobacillaceae
